Other reactions (pathway) (part 11 of 11)

ModelSEED model template for archaea, version 6. Each reaction is followed by the functional roles that bring it into a model.

H+ + 3-phosphoadenylylsulfate + Red-Thioredoxin => Adenosine 3-5-bisphosphate + Sulfite + Ox-Thioredoxin (rxn17275; conditional)
  requires: Phosphoadenylyl-sulfate reductase [thioredoxin] (EC 1.8.4.8)
H+ + H4MPT + Formyl-methanofurans => 5-Formyl-H4MPT + Methanofurans (rxn17445; conditional)
  requires: Formylmethanofuran--tetrahydromethanopterin N-formyltransferase (EC 2.3.1.101)
Geranylgeranyl diphosphate + DL-Glyceryl 1-phosphate => PPi + 2 H+ + sn-3-O-(geranylgeranyl)glyceryl 1-phosphate (rxn17641; conditional)
  requires: phosphoglycerol geranylgeranyltransferase (EC 2.5.1.41)
Geranylgeranyl diphosphate + sn-3-O-(geranylgeranyl)glyceryl 1-phosphate => PPi + 2,3-Bis-O-(geranylgeranyl)glycerol 1-phosphate (rxn17642; conditional)
  requires: Digeranylgeranylglyceryl phosphate synthase (EC 2.5.1.42)
2 S-Adenosyl-L-methionine + L-Cysteine + Dethiobiotin => L-Alanine + 2 L-Methionine + BIOT + 2 5'-Deoxyadenosine (rxn17731; conditional)
  requires: Biotin synthase-related protein, radical SAM superfamily AND Biotin synthase (EC 2.8.1.6)
ATP + L-Aspartate + Cyanophycin <=> ADP + Phosphate + Cyanophycin-aspartate (rxn19006; conditional)
  requires: Cyanophycin synthase (EC 6.3.2.29)(EC 6.3.2.30)
Acetyl-CoA + Corrinoid-Fe-S-proteins <=> CoA + CO + Methylated-corrinoid-Fe-S-Proteins (rxn19033; conditional)
  requires: CO dehydrogenase/acetyl-CoA synthase subunit beta, acetyl-CoA synthase (EC 2.3.1.169) AND CO dehydrogenase/acetyl-CoA synthase, acetyl-CoA synthase subunit (EC 2.3.1.169)
NADP + H+ + Reduced-flavodoxins <=> NADPH + Oxidized-flavodoxins (rxn19704; conditional)
  requires: Flavodoxin reductases (ferredoxin-NADPH reductases) family 1 AND Flavodoxin--NADP(+) reductase (EC 1.19.1.1)
5-formyl-H4SPT + Methanofurans => H+ + tetrahydrosarcinapterin + Formyl-methanofurans (rxn19735; conditional)
  requires: Formylmethanofuran--tetrahydromethanopterin N-formyltransferase (EC 2.3.1.101)
5-Methyl-H4SPT + Oxidized-Factor-F420 <=> 5,10-Methylene-H4SPT + Reduced-Factor-F420 (rxn20187; conditional)
  requires: F420-dependent N(5),N(10)-methylenetetrahydromethanopterin reductase (EC 1.5.99.11)
H+ + 5,10-Methylene-H4SPT + Oxidized-Factor-F420 <=> methenyl-tetrahydrosarcinapterin + Reduced-Factor-F420 (rxn20214; conditional)
  requires: F420-dependent methylenetetrahydromethanopterin dehydrogenase (EC 1.5.99.9)
3 H+ + H2S + 7-oxoheptanoic acid <=> H2O + 7-mercaptoheptanoic acid (rxn20684; gapfilling)
H2O + 7,8-H2pterin-6-ylmethyl-l-(4-aminophenyl)-1-deoxy-D-ribitol 5'-phosphate => Phosphate + 7,8-H2pterin-6-ylmethyl-l-(4-aminophenyl)-1-deoxy-D-ribitol (rxn20802; gapfilling)
PRPP + 7,8-H2pterin-6-ylmethyl-l-(4-aminophenyl)-1-deoxy-D-ribitol => PPi + H+ + 7,8-H2pterin-6-ylmethyl-l-(4-aminophenyl)-1-deoxy-5-[1-alpha -D- ribofuranosyl 5-phosphate]-D-ribitol (rxn20803; gapfilling)
AMP + 7,8-H2pterin-6-ylmethyl-l-(4-aminophenyl)-1-deoxy-5-[1-alpha -D- ribofuranosyl triphosphate]-D-ribitol => ATP + 7,8-H2pterin-6-ylmethyl-l-(4-aminophenyl)-1-deoxy-5-[1-alpha -D- ribofuranosyl 5-phosphate]-D-ribitol (rxn20804; gapfilling)
H2O + GTP => PPi + Formate + 2 H+ + 7,8-dihydroneopterin 2',3'-cyclic phosphate (rxn20834; conditional)
  requires: GTP cyclohydrolase MptA (EC 3.5.4.39)
L-Lactaldehyde + Oxidized-Factor-F420 <=> 2-Oxopropanal + Reduced-Factor-F420 (rxn20835; gapfilling)
  requires: Similar to F420-dependent glucose-6-phosphate dehydrogenase, Mbar_A0420 family
PPi + Carboxyadenylated-MPT-synthases => ATP + MPT-Synthases (rxn21729; conditional)
  requires: Molybdopterin-synthase adenylyltransferase (EC 2.7.7.80)
NADPH + H+ + 3-Ketoglutaryl-ACP-methyl-ester <=> NADP + 3-Hydroxyglutaryl-ACP-methyl-ester (rxn21857; conditional)
  requires: 3-oxoacyl-[acyl-carrier protein] reductase (EC 1.1.1.100), FadG OR 3-oxoacyl-[ACP] reductase (EC 1.1.1.100) FadG2, NOT involved in fatty acid synthesis OR 3-oxoacyl reductase (EC 1.1.1.100) OR 3-oxoacyl-[acyl-carrier protein] reductase (EC 1.1.1.100) homolog OR 3-oxoacyl-[acyl-carrier protein] reductase paralog (EC 1.1.1.100)
3-Hydroxyglutaryl-ACP-methyl-ester => H2O + Enoylglutaryl-ACP-methyl-esters (rxn21858; conditional)
  requires: 3-hydroxyacyl-[acyl-carrier-protein] dehydratase, FabZ form (EC 4.2.1.59)
NADPH + H+ + Enoylglutaryl-ACP-methyl-esters <=> NADP + Glutaryl-ACP-methyl-esters (rxn21859; conditional)
  requires: Enoyl-[acyl-carrier-protein] reductase [NADH] (EC 1.3.1.9) AND Enoyl-[acyl-carrier-protein] reductase [NADH] (EC 1.3.1.9), FabV => refractory to triclosan
Malonyl-acyl-carrierprotein- + Glutaryl-ACP-methyl-esters => CO2 + ACP + 3-Ketopimeloyl-ACP-methyl-esters (rxn21860; conditional)
  requires: FIG138576: 3-oxoacyl-[ACP] synthase (EC 2.3.1.41) AND 3-oxoacyl-[ACP] synthase AND 3-oxoacyl-[ACP] synthase (EC 2.3.1.41) FabV like AND 3-oxoacyl-[acyl-carrier-protein] synthase, KASI (EC 2.3.1.41)
NADPH + H+ + 3-Ketopimeloyl-ACP-methyl-esters <=> NADP + 3-hydroxypimeloyl-ACP-methyl-esters (rxn21861; conditional)
  requires: 3-oxoacyl-[acyl-carrier protein] reductase (EC 1.1.1.100) OR 3-oxoacyl-[acyl-carrier protein] reductase (EC 1.1.1.100), FadG OR 3-oxoacyl-[ACP] reductase (EC 1.1.1.100) FadG2, NOT involved in fatty acid synthesis OR 3-oxoacyl reductase (EC 1.1.1.100) OR 3-oxoacyl-[acyl-carrier protein] reductase paralog (EC 1.1.1.100) OR 3-oxoacyl-[acyl-carrier protein] reductase paralog (EC 1.1.1.100) in cluster with unspecified monosaccharide transporter
3-hydroxypimeloyl-ACP-methyl-esters => H2O + Enoylpimeloyl-ACP-methyl-esters (rxn21862; conditional)
  requires: 3-hydroxyacyl-[acyl-carrier-protein] dehydratase, FabZ form (EC 4.2.1.59)
NADPH + H+ + Enoylpimeloyl-ACP-methyl-esters <=> NADP + Pimelyl-[acyl-carrier protein] methyl ester (rxn21863; conditional)
  requires: Enoyl-[acyl-carrier-protein] reductase [NADH] (EC 1.3.1.9) AND Enoyl-[acyl-carrier-protein] reductase [FMN, NADH] (EC 1.3.1.9), FabK => refractory to triclosan AND Enoyl-[acyl-carrier-protein] reductase [NADH] (EC 1.3.1.9), FabV => refractory to triclosan
H+ + APS + Red-Thioredoxin => AMP + Sulfite + Ox-Thioredoxin (rxn22316; conditional)
  requires: Adenylyl-sulfate reductase [thioredoxin] (EC 1.8.4.10)
H2O + 7,8-dihydroneopterin 2',3'-cyclic phosphate => H+ + Dihydroneopterin phosphate (rxn22815; conditional)
  requires: MptB, dihydroneopterin 2',3'-cyclic phosphate phosphodiesterase
H+ + 4-Amino-2-methyl-5-diphosphomethylpyrimidine + 2-[(2R,5Z)-2-Carboxy-4-methylthiazol-5(2H)-ylidene]ethyl phosphate => CO2 + PPi + Thiamine phosphate (rxn23043; conditional)
  requires: Thiamin-phosphate pyrophosphorylase (EC 2.5.1.3)
5-Methyl-H4SPT + Corrinoid-Fe-S-proteins => tetrahydrosarcinapterin + Methylated-corrinoid-Fe-S-Proteins (rxn23239; conditional)
  requires: CO dehydrogenase/acetyl-CoA synthase subunit delta, corrinoid iron-sulfur subcomplex small subunit OR 5-tetrahydromethanopterin:corrinoid iron-sulfur protein methyltransferase OR 5-methyltetrahydrosarcinapterin:corrinoid/iron-sulfur protein Co-methyltransferase (EC 2.1.1.245)
Octanoyl-ACP + Gcv-H <=> H+ + ACP + Octanoylated-Gcv-H (rxn23336; conditional)
  requires: Octanoate-[acyl-carrier-protein]-protein-N-octanoyltransferase (EC 2.3.1.181)
ATP + L-Lysine + (2R,3R)-3-methylornithine => ADP + Phosphate + H+ + (2R,3R)-3-methylornithinyl-N6-lysine (rxn23366; conditional)
  requires: Pyrrolysine synthetase
NH3 + Glyoxalate => H2O + Iminoglycine + H+ (rxn23589; spontaneous)
H2O + NAD + Glyceraldehyde3-phosphate <=> NADH + 2 H+ + 3-Phosphoglycerate (rxn23850; conditional)
  requires: Aldehyde dehydrogenase (EC 1.2.1.3)
Glyceraldehyde3-phosphate => Phosphate + enolaldehyde (rxn24594; gapfilling)
  requires: Triosephosphate isomerase (EC 5.3.1.1)
H+ + Methanol + MTAC => H2O + METHYL-MTAC (rxn24606; conditional)
  requires: Methanol:corrinoid methyltransferase (EC 2.1.1.90) AND Methanol methyltransferase corrinoid protein
CoM + METHYL-MTAC <=> H+ + Methyl CoM + MTAC (rxn24607; conditional)
  requires: [Methyl-Co(III) methanol-specific corrinoid protein]:coenzyme M methyltransferase (EC 2.1.1.246) AND Methanol methyltransferase corrinoid protein
H+ + Methanamine + MtmC-Proteins => NH3 + Methylated-MtmC-Proteins (rxn24608; conditional)
  requires: methylamine---corrinoid protein Co-methyltransferase (EC 2.1.1.248) AND Monomethylamine methyltransferase corrinoid protein
CoM + Methylated-MtmC-Proteins <=> H+ + Methyl CoM + MtmC-Proteins (rxn24609; conditional)
  requires: [methyl-Co(III) methylamine-specific corrinoid protein]:coenzyme M methyltransferase (EC 2.1.1.247) AND Monomethylamine methyltransferase corrinoid protein
H+ + (CH3)2NH + MtbC-Proteins <=> Methanamine + Methylated-MtbC-Proteins (rxn24610; conditional)
  requires: Dimethylamine methyltransferase corrinoid protein AND dimethylamine---corrinoid protein Co-methyltransferase (EC 2.1.1.249)
CoM + Methylated-MtbC-Proteins <=> H+ + Methyl CoM + MtbC-Proteins (rxn24611; conditional)
  requires: Dimethylamine methyltransferase corrinoid protein AND [methyl-Co(III) methylamine-specific corrinoid protein]:coenzyme M methyltransferase (EC 2.1.1.247)
H+ + (CH3)3N + MttC-Proteins <=> (CH3)2NH + Methylated-MttC-Proteins (rxn24612; conditional)
  requires: ([Trimethylamine--corrinoid protein] Co-methyltransferase (EC 2.1.1.250) AND Trimethylamine methyltransferase corrinoid protein AND trimethylamine methyltransferase MttB) OR Trimethylamine methyltransferase family protein
CoM + Methylated-MttC-Proteins <=> H+ + Methyl CoM + MttC-Proteins (rxn24613; conditional)
  requires: [methyl-Co(III) methylamine-specific corrinoid protein]:coenzyme M methyltransferase (EC 2.1.1.247) AND Trimethylamine methyltransferase corrinoid protein
Dihydromethanophenazine + Oxidized-Factor-F420 => Methanophenazine + Reduced-Factor-F420 (rxn24614; conditional)
  requires: Coenzyme F(420)H(2) dehydrogenase (methanophenazine) subunit FpoI AND Coenzyme F(420)H(2) dehydrogenase (methanophenazine) subunit FpoK AND Coenzyme F(420)H(2) dehydrogenase (methanophenazine) subunit FpoJ2 AND Coenzyme F(420)H(2) dehydrogenase (methanophenazine) subunit FpoO AND Coenzyme F(420)H(2) dehydrogenase (methanophenazine) subunit FpoA AND Coenzyme F(420)H(2) dehydrogenase (methanophenazine) subunit FpoB AND Coenzyme F(420)H(2) dehydrogenase (methanophenazine) subunit FpoC AND Coenzyme F(420)H(2) dehydrogenase (methanophenazine) subunit FpoM AND Coenzyme F(420)H(2) dehydrogenase (methanophenazine) subunit FpoN AND Coenzyme F(420)H(2) dehydrogenase (methanophenazine) subunit FpoF AND Coenzyme F(420)H(2) dehydrogenase (methanophenazine) subunit FpoH AND Coenzyme F(420)H(2) dehydrogenase (methanophenazine) subunit FpoL AND Coenzyme F(420)H(2) dehydrogenase (methanophenazine) subunit FpoD AND Coenzyme F(420)H(2) dehydrogenase (methanophenazine) subunit FpoJ
MTTL + MtsB-Proteins <=> H2S + Methylated-MtsB-Proteins (rxn24639; conditional)
  requires: methylated-thiol---coenzyme M methyltransferase (EC 2.1.1.251) AND Methylthiol:coenzyme M methyltransferase corrinoid protein
H2O2 + 2-Oxo-6-aminocaproate => H2O + CO2 + 5-Aminopentanoate (rxn24718; spontaneous)
Molybdopterin + 2 MPT-Synthases => H2O + Precursor Z + 2 Thiocarboxylated-MPT-synthases (rxn24830; conditional)
  requires: Molybdopterin synthase catalytic subunit MoaE (EC 2.8.1.12)
O2 + 4-Hydroxyphenylacetate + FADH2 => H2O + FAD + Homoprotocatechuate + H+ (rxn24966; conditional)
  requires: 4-hydroxyphenylacetate 3-monooxygenase (EC 1.14.14.9)
(2R,3S)-beta-methylmalyl-CoA <=> Glyoxalate + Propionyl-CoA (rxn25271; conditional)
  requires: Malyl-CoA lyase (EC 4.1.3.24) OR L-malyl-CoA/beta-methylmalyl-CoA lyase (EC 4.1.3.24) OR Beta-methylmalyl-CoA lyase (EC 4.1.3.-)
H2O + Iminoaspartate + H+ => NH3 + Oxaloacetate (rxn25829; conditional)
  requires: L-Aspartate dehydrogenase (EC 1.4.1.21)
ATP + Thi-S => PPi + Adenylated-ThiS-Proteins (rxn25839; conditional)
  requires: Sulfur carrier protein adenylyltransferase ThiF OR sulfur carrier protein ThiS adenylyltransferase (EC 2.7.7.73)
GTP + Molybdoenzyme molybdenum cofactor <=> PPi + MGD (rxn26021; conditional)
  requires: Molybdenum cofactor guanylyltransferase (EC 2.7.7.77)
CTP + Molybdoenzyme molybdenum cofactor <=> PPi + Mast cell degranulating peptide (rxn26361; conditional)
  requires: CTP:molybdopterin cytidylyltransferase OR Molybdenum cofactor cytidylyltransferase (EC 2.7.7.76)
1-deoxy-D-xylulose5-phosphate + Iminoglycine + Thiocarboxyadenylated-ThiS-Proteins => 2 H2O + 2-[(2R,5Z)-2-Carboxy-4-methylthiazol-5(2H)-ylidene]ethyl phosphate + Thi-S (rxn27289; conditional)
  requires: Thiazole biosynthesis protein ThiG OR Thiazole synthase (EC 2.8.1.10)
NADP + Red-Thioredoxin + H+ <=> NADPH + Ox-Thioredoxin (rxn27318; conditional)
  requires: Thioredoxin reductase (EC 1.8.1.9)
Ubiquinone-8 + 7,9,9'-tricis-Neurosporene => 7,9,7',9'-Tetra-cis-lycopene + Ubiquinol-8 (rxn37060; conditional)
  requires: Pro-zeta-carotene desaturase, prolycopene producing (EC 1.-.-.-) AND Squalene/phytoene desaturase HopC
O2 + Methane + Ubiquinol-8 => H2O + Methanol + Ubiquinone-8 (rxn37117; conditional)
  requires: methane monooxygenase (particulate) (EC 1.14.18.3)
Coenzyme F420 + p-Hydroquinone <=> Reduced coenzyme F420 + C15602 (rxn40330; conditional)
  requires: F420H2:quinone oxidoreductase
Reduced coenzyme F420 + 2 Oxidizedferredoxin <=> 2 H+ + Coenzyme F420 + 2 Reducedferredoxin (rxn40355; conditional)
  requires: Coenzyme F(420)H(2) dehydrogenase (methanophenazine) subunit FpoF
Fumarate + CoM + HTP => Succinate + CoM-S-S-CoB + H+ (rxn40405; conditional)
  requires: Fumarate reductase (CoM/CoB), subunit TfrA (EC 1.3.4.1) AND Fumarate reductase (CoM/CoB), subunit TfrB (EC 1.3.4.1)
L-Lysine + 8-Amino-7-oxononanoate <=> 7-8-Diaminononanoate + Allysine (rxn40439; conditional)
  requires: Adenosylmethionine-8-amino-7-oxononanoate aminotransferase (EC 2.6.1.62)
H2O + CO + 2 Oxidizedferredoxin <=> CO2 + 3 H+ + 2 Reducedferredoxin (rxn40505; conditional)
  requires: (CO dehydrogenase/acetyl-CoA synthase subunit alpha, CO dehydrogenase subcomplex (EC 1.2.7.4) AND CO dehydrogenase (ferredoxin)/acetyl-CoA synthase, CO dehydrogenase subunit (EC 1.2.7.4) AND CO dehydrogenase/acetyl-CoA synthase subunit epsilon, CO dehydrogenase subcomplex (EC 1.2.7.4) AND CO dehydrogenase iron-sulfur protein CooF (EC 1.2.7.4) AND Carbon monoxide dehydrogenase CooS subunit (EC 1.2.7.4)) OR Iron-sulfur protein clustered with CO dehydrogenase/acetyl-CoA synthase OR Similar to carbon monoxide dehydrogenase CooS subunit
H4MPT + Acceptor <=> 7,8-Dihydromethanopterin + Donor-H2 (rxn40752; conditional)
  requires: Archaeal flavoprotein COG1036
O2 + FMNH2 => H+ + D-Erythrose4-phosphate + Dimethylbenzimidazole + dialurate (rxn41287; conditional)
  requires: 5,6-dimethylbenzimidazole synthase, flavin destructase family AND Cobalamin biosynthesis protein BluB
L-Serine + CDP-2,3-bis-O-(phytanyl)-sn-glycerol => CMP + H+ + 2,3-O-phytanyl-sn-glycero-1-phosphoserine (rxn41413; conditional)
  requires: Archaetidylserine synthase (EC 2.7.8.38)
S-Adenosyl-L-methionine + Malonyl-acyl-carrierprotein- <=> S-Adenosyl-homocysteine + Malonyl-acp-methyl-ester (rxn41452; conditional)
  requires: Malonyl-[acyl-carrier protein] O-methyltransferase (EC 2.1.1.197)
H+ + Molybdopterin + Molybdoenzyme molybdenum cofactor <=> H2O + bis(molybdenum cofactor) (rxn41683; conditional)
  requires: Molybdenum cofactor guanylyltransferase (EC 2.7.7.77)
gamma-glutamyltyramine + 5-(aminomethyl)-3-furanmethanol diphosphate => PPi + H+ + 4-[N-gamma-L-glutamyl-)-p-(beta-aminoethyl)phenoxy-methyl]-2-(aminomethyl)furan (rxn41725; conditional)
  requires: 4-[[4-(2-aminoethyl)phenoxy]-methyl]-2-furanmethanamine-glutamate synthase
Formate + H+ + Oxidized-Factor-F420 <=> CO2 + Reduced-Factor-F420 (rxn41775; conditional)
  requires: Coenzyme F420-reducing hydrogenase, beta subunit
H2O + Precursor Z + 2 Thiocarboxylated-MPT-synthases <=> 4 H+ + Molybdopterin + 2 Thi-S (rxn41896; conditional)
  requires: Molybdopterin synthase catalytic subunit MoaE (EC 2.8.1.12)
O2 + 2 H2 => 2 H2O (rxn41965; conditional)
  requires: Uptake [NiFe] hydrogenase, cytochrome b subunit HyaC AND Uptake [NiFe] hydrogenase, small subunit HyaA (EC 1.12.99.6) AND Uptake [NiFe] hydrogenase, large subunit HyaB (EC 1.12.99.6)
H2O + Cyanophycin <=> L-Asp(4-L-Arg) (rxn42177; conditional)
  requires: Cyanophycinase (EC 3.4.15.6)
S-Adenosyl-L-methionine + L-Tyrosine + 4--1-D-Ribitylamino-5-aminouracil => L-Methionine + 2 H+ + 5'-Deoxyadenosine + Iminoglycine + 5-amino-5-(4-hydroxybenzyl)-6-(D-ribitylimino)-5,6-dihydrouracil (rxn42355; conditional)
  requires: 7,8-didemethyl-8-hydroxy-5-deazariboflavin synthase subunit 2 AND 7,8-didemethyl-8-hydroxy-5-deazariboflavin synthase subunit 1
3 H2O + H2S + 3 Oxidized-Factor-F420 <=> Sulfite + 3 Reduced-Factor-F420 (rxn42669; conditional)
  requires: Sulfite reductase (coenzyme F420) (EC 1.8.98.3)
NADPH + O2 + Ornithine => H2O + NADP + N5-hydroxy-L-ornithine (rxn42682; conditional)
  requires: L-ornithine 5-monooxygenase (EC 1.13.12.-), PvdA of pyoverdin biosynthesis AND Siderophore biosynthesis protein, monooxygenase
NADPH + S-Adenosyl-L-methionine + L-Tyrosine => NADP + L-Methionine + p-Cresol + 5'-Deoxyadenosine + Iminoglycine + H+ (rxn42709; conditional)
  requires: 2-iminoacetate synthase (ThiH) (EC 4.1.99.19)
(S)-2-Hydroxyglutarate + 7,8-H2pterin-6-ylmethyl-l-(4-aminophenyl)-1-deoxy-5-[1-alpha -D- ribofuranosyl triphosphate]-D-ribitol => PPi + H+ + 7,8-Dihydromethanopterin (rxn42782; gapfilling)
2 L-Glutamate + 4-[N-gamma-L-glutamyl-)-p-(beta-aminoethyl)phenoxy-methyl]-2-(aminomethyl)furan <=> 2 H2O + methanofuran b (rxn42902; gapfilling)
CoM-S-S-CoB + 2 Reduced-Factor-F420 + 2 Oxidizedferredoxin => H+ + CoM + HTP + 2 Oxidized-Factor-F420 + 2 Reducedferredoxin (rxn43076; conditional)
  requires: Heterodisulfide reductase subunit C-like protein AND Heterodisulfide reductase subunit B like protein HTH_1878 AND Heterodisulfide reductase subunit B like protein HTH_1882 AND Heterodisulfide reductase subunit B-like protein AND Heterodisulfide reductase subunit A like protein HTH_1881 AND Heterodisulfide reductase subunit C like protein HTH_1879 AND Heterodisulfide reductase subunit C like protein HTH_1883 AND Heterodisulfide reductase subunit A-like protein
S-Adenosyl-L-methionine + 5-amino-5-(4-hydroxybenzyl)-6-(D-ribitylimino)-5,6-dihydrouracil => NH3 + L-Methionine + 5'-Deoxyadenosine + 7,8-didemethyl-8-hydroxy-5-deazariboflavin (rxn43368; conditional)
  requires: 7,8-didemethyl-8-hydroxy-5-deazariboflavin synthase subunit 2 AND 7,8-didemethyl-8-hydroxy-5-deazariboflavin synthase subunit 1
3-phosphoadenylylsulfate + TRHL => Adenosine 3-5-bisphosphate + H+ + 2-O-sulfo-alpha,alpha-trehalose (rxn43470; conditional)
  requires: Sulfotransferase
H2O + 1-Hydroxy-2-methyl-2-butenyl 4-diphosphate + Oxidized-flavodoxins <=> 2 H+ + 2-C-methyl-D-erythritol2-4-cyclodiphosphate + Reduced-flavodoxins (rxn43581; conditional)
  requires: (E)-4-hydroxy-3-methylbut-2-enyl-diphosphate synthase (flavodoxin) (EC 1.17.7.3)
C15812 + Adenylated-ThiS-Proteins + 2 Reducedferredoxin => AMP + Sulfur-Carrier-Proteins-ThiI + Thiocarboxyadenylated-ThiS-Proteins + 2 Oxidizedferredoxin (rxn43837; conditional)
  requires: ThiI domain protein AND Thiamine biosynthesis protein thiI-like AND tRNA 4-thiouridine synthase (EC 2.8.1.4)
2 Glyceraldehyde3-phosphate => 2 H2O + Phosphate + 2-furaldehyde phosphate (rxn43971; conditional)
  requires: 4-(hydroxymethyl)-2-furancarboxaldehyde-phosphate synthase
H2O + Sulfite + Menaquinone 8 => Sulfate + H+ + Menaquinol 8 (rxn44357; conditional)
  requires: Sulfite dehydrogenase (quinone), iron-sulfur subunit SoeB (EC 1.8.5.6) AND Sulfite dehydrogenase (quinone), membrane-anchor subunit SoeC (EC 1.8.5.6) AND Sulfite dehydrogenase (quinone), molybdopterin-containing subunit SoeA (EC 1.8.5.6)
2 GTP + bis(molybdenum cofactor) <=> 2 PPi + Mo(Dtpp-mGDP)2 (rxn44539; conditional)
  requires: Molybdenum cofactor guanylyltransferase (EC 2.7.7.77)
Inositol 3-phosphate + CDP-2,3-bis-O-(phytanyl)-sn-glycerol => CMP + H+ + 1-saturated archaetidyl-1D-myo-inositol 3-phosphate (rxn44994; conditional)
  requires: Archaetidylinositol phosphate synthase (EC 2.7.8.39)
ATP + 2-amino-6-[1-hydroxyethyl]-7-methyl-7,8-dihydropterin <=> AMP + H+ + [1-(2-amino-7-methyl-4-oxo-7,8-dihydro-3H-pteridin-6-yl)]ethyl diphosphate (rxn45543; gapfilling)
L-Cysteine + Sulfur-Carrier-Proteins-ThiI => L-Alanine + C15812 (rxn45692; conditional)
  requires: Cysteine desulfurase (EC 2.8.1.7) AND Cysteine desulfurase (EC 2.8.1.7) => NifS AND Cysteine desulfurase (EC 2.8.1.7) => IscS AND Cysteine desulfurase (EC 2.8.1.7) => SufS AND Cysteine desulfurase (EC 2.8.1.7) => DndA
Donor-H2 + [1-(2-amino-7-methyl-4-oxo-7,8-dihydro-3H-pteridin-6-yl)]ethyl-4-(beta-D-ribofuranosyl)aminobenzene 5'-phosphate <=> Acceptor + 7,8-H2pterin-6-ylmethyl-l-(4-aminophenyl)-1-deoxy-D-ribitol 5'-phosphate (rxn45700; gapfilling)
Palmitoyl-CoA + 2-O-sulfo-alpha,alpha-trehalose <=> CoA + 2'-palmitoyl-2-O-sulfo-alpha,alpha-trehalose (rxn45951; conditional)
  requires: PKS-associated protein PapA, condensation domain-containing
H+ + 2,3-O-phytanyl-sn-glycero-1-phosphoserine => CO2 + 2,3-O-phytanyl-sn-glycero-1-phosphoethanolamine (rxn45998; conditional)
  requires: Archaetidylserine decarboxylase
H2O + Formyl-methanofurans + 2 Oxidizedferredoxin <=> CO2 + H+ + Methanofurans + 2 Reducedferredoxin (rxn46184; conditional)
  requires: Formylmethanofuran dehydrogenase subunit C (EC 1.2.99.5) AND Formylmethanofuran dehydrogenase (molybdenum) subunit C (EC 1.2.99.5) AND Formylmethanofuran dehydrogenase subunit A (EC 1.2.99.5) AND Formylmethanofuran dehydrogenase (tungsten) subunit C (EC 1.2.99.5) AND Formylmethanofuran dehydrogenase (tungsten) subunit D (EC 1.2.99.5) AND Formylmethanofuran dehydrogenase (molybdenum) subunit D (EC 1.2.99.5) AND Formylmethanofuran dehydrogenase subunit B (EC 1.2.99.5) AND Formylmethanofuran dehydrogenase subunit D (EC 1.2.99.5) AND Formylmethanofuran dehydrogenase (molybdenum) operon gene E AND Formylmethanofuran dehydrogenase (molybdenum) subunit B (EC 1.2.99.5) AND Formylmethanofuran dehydrogenase (tungsten) subunit B (EC 1.2.99.5)
ATP + Palmitate => PPi + (hexadecanoyl)adenylate (rxn46203; conditional)
  requires: Long-chain fatty-acid-AMP ligase, Mycobacterial subgroup FadD23
ATP + L-Arginine + cyanophycin primer-L-aspartate <=> ADP + Phosphate + Cyanophycin (rxn46344; conditional)
  requires: Cyanophycin synthase (EC 6.3.2.29)(EC 6.3.2.30)
ATP + L-Aspartate + [L-4-(L-arginin-2-N-yl)aspartate]3 => ADP + Phosphate + H+ + cyanophycin primer-L-aspartate (rxn46365; conditional)
  requires: Cyanophycin synthase (EC 6.3.2.29)(EC 6.3.2.30)
CoA + 3-hydroxy-2,4-pentadione-5-phosphate => Acetyl-CoA + Glycerone-phosphate (rxn46396; conditional)
  requires: 3-hydroxy-5-phosphonooxypentane-2,4-dione thiolase (EC 2.3.1.245)
H2O + 3-Methyl-2-oxobutanoate + 5,10-Methylenetetrahydromethanopterin <=> 2-Dehydropantoate + H4MPT (rxn46480; conditional)
  requires: 3-methyl-2-oxobutanoate hydroxymethyltransferase (EC 2.1.2.11)
FMNH2 + DMAP <=> Phosphate + 3,3,4,5-tetramethyl-7-[(2S,3S,4R)-2,3,4-trihydroxy-5-(phosphonatooxy)pentyl]-2,3-dihydro-1H,7H-naphtho[1,8-fg]pteridine-9,11(8H,10H)-dione (rxn46694; conditional)
  requires: Flavin prenyltransferase UbiX
4-(beta-D-ribofuranosyl)aminobenzene-5'-phosphate + [1-(2-amino-7-methyl-4-oxo-7,8-dihydro-3H-pteridin-6-yl)]ethyl diphosphate => PPi + [1-(2-amino-7-methyl-4-oxo-7,8-dihydro-3H-pteridin-6-yl)]ethyl-4-(beta-D-ribofuranosyl)aminobenzene 5'-phosphate + H+ (rxn46822; conditional)
  requires: 7,8 dihydropteroate synthase (methanopterin)
L-Alanine + 2-furaldehyde phosphate <=> Pyruvate + 2-methylamine-furan phosphate (rxn47122; conditional)
  requires: (5-formylfuran-3-yl)methyl phosphate transaminase
H2O + 1-saturated archaetidyl-1D-myo-inositol 3-phosphate => Phosphate + 2,3-O-diphytanyl-sn-glycero-1-phospho-myo-inositol (rxn47256; conditional)
  requires: Archaetidylinositol phosphate synthase (EC 2.7.8.39)
ATP + L-Glutamate + Tyramine => ADP + Phosphate + H+ + gamma-glutamyltyramine (rxn47516; conditional)
  requires: Tyramine--L-glutamate ligase (EC 6.3.4.24)
Malonyl-acyl-carrierprotein- + Malonyl-acp-methyl-ester <=> CO2 + ACP + 3-Ketoglutaryl-ACP-methyl-ester (rxn47768; conditional)
  requires: 3-oxoacyl-[acyl-carrier-protein] synthase, KASI (EC 2.3.1.41) OR FIG138576: 3-oxoacyl-[ACP] synthase (EC 2.3.1.41) OR 3-oxoacyl-[acyl-carrier-protein] synthase II (EC 2.3.1.41) OR 3-oxoacyl-[acyl-carrier-protein] synthase, KASII (EC 2.3.1.179) OR 3-oxoacyl-(acyl carrier protein) synthase (EC 2.3.1.41) OR 3-oxoacyl-[ACP] synthase (EC 2.3.1.41) FabV like OR 3-oxoacyl-[ACP] synthase OR 3-oxoacyl-[ACP] synthase III in alkane synthesis cluster
4-hydroxy-2,3-pentanedione-5-phosphate => 3-hydroxy-2,4-pentadione-5-phosphate (rxn48389; conditional)
  requires: (4S)-4-hydroxy-5-phosphonooxypentane-2,3-dione isomerase (EC 5.3.1.32)
ATP + H+ + 2-methylamine-furan phosphate <=> ADP + 5-(aminomethyl)-3-furanmethanol diphosphate (rxn48557; conditional)
  requires: 5-(aminomethyl)-3-furanmethanol phosphate kinase
6 H+ + Sulfite + 3 Cytochrome c2+ <=> 3 H2O + H2S + 3 Cytochrome c3+ (rxn48579; conditional)
  requires: Dissimilatory sulfite reductase, alpha subunit (EC 1.8.99.5) AND Sulfur redox associated protein DsrC AND Dissimilatory sulfite reductase, beta subunit (EC 1.8.99.3) AND Dissimilatory sulfite reductase, gamma subunit (EC 1.8.99.3) AND Dissimilatory sulfite reductase, alpha subunit (EC 1.8.99.3) AND Dissimilatory sulfite reductase, beta subunit (EC 1.8.99.5)
16 H2O + 16 ATP + N2 + 4 FMNH2 <=> 16 ADP + 16 Phosphate + 2 NH3 + 4 FMN + 18 H+ + H2 (rxn48581; conditional)
  requires: nitrogenase (flavodoxin) (EC 1.19.6.1)
Reduced-Rusticyanins + Cytochrome c3+ <=> Oxidized-Rusticyanins + Cytochrome c2+ (rxn48582; conditional)
  requires: Rusticyanin AND iron:rusticyanin reductase (EC 1.16.98.1)
2 H2S2O3 + Cytochrome c3+ <=> 2 H+ + Tetrathionate + Cytochrome c2+ (rxn48585; conditional)
  requires: thiosulfate dehydrogenase (EC 1.8.2.2)
O2 + NH3 + Ubiquinol-8 <=> H2O + H+ + Hydroxylamine + Ubiquinone-8 (rxn48588; conditional)
  requires: Ammonia monooxygenase 3 subunit C
H2O + Hydroxylamine + Ubiquinone-8 + Cytochrome-aa-ox <=> 3 H+ + Nitrite + Ubiquinol-8 + Cytochrome-aa-red (rxn48589; conditional)
  requires: Hydroxylamine oxidoreductase (Fragment)
2 Sulfite [cytosol] + Oxidizedferredoxin [cytosol] + 2 H+ [extracellular] + 2 AMP [cytosol] + 2 Cytochrome c3+ [cytosol] => 6 H+ [cytosol] + Reducedferredoxin [cytosol] + 2 APS [cytosol] + 2 Cytochrome c2+ [cytosol] (sul00002; conditional)
  requires: (Adenylylsulfate reductase alpha-subunit (EC 1.8.99.2) AND Adenylylsulfate reductase beta-subunit (EC 1.8.99.2)) OR (Anaerobic respiratory complex protein QmoA AND Anaerobic respiratory complex protein QmoB AND Anaerobic respiratory complex protein QmoC)
Sulfite + 3 DsrC-L-Cysteine => H2S + 3 DsrC-disulfide-form + 3 H2O (sul00003; conditional)
  requires: Dissimilatory sulfite reductase, alpha subunit (EC 1.8.99.5) AND Sulfur redox associated protein DsrC AND Dissimilatory sulfite reductase, beta subunit (EC 1.8.99.3) AND Dissimilatory sulfite reductase, gamma subunit (EC 1.8.99.3) AND Dissimilatory sulfite reductase, alpha subunit (EC 1.8.99.3) AND Dissimilatory sulfite reductase, beta subunit (EC 1.8.99.5)
DsrC-disulfide-form + 2 Cytochrome c2+ + 2 H+ <=> DsrC-L-Cysteine + 2 Cytochrome c3+ (sul00004; conditional)
  requires: Sulfite reduction-associated complex DsrMKJOP protein DsrK (=HmeD) AND Sulfite reduction-associated complex DsrMKJOP iron-sulfur protein DsrO (=HmeA) AND Sulfite reduction-associated complex DsrMKJOP protein DsrP (= HmeB) AND Sulfite reduction-associated complex DsrMKJOP multiheme protein DsrJ (=HmeF) AND Sulfite reduction-associated complex DsrMKJOP protein DsrM (= HmeC)
L-Lactate + DsrC-disulfide-form => DsrC-L-Cysteine + Pyruvate (sul00008; conditional)
  requires: Predicted L-lactate dehydrogenase, Fe-S oxidoreductase subunit YkgE AND Predicted L-lactate dehydrogenase, Iron-sulfur cluster-binding subunit YkgF AND Predicted L-lactate dehydrogenase, hypothetical protein subunit SO1518 AND Predicted L-lactate dehydrogenase, hypothetical protein subunit YkgG
Formate [cytosol] + 2 Cytochrome c3+ [cytosol] => CO2 [cytosol] + H+ [extracellular] + 2 Cytochrome c2+ [cytosol] (sul00010; conditional)
  requires: Formate dehydrogenase H (EC 1.2.1.2) AND Formate dehydrogenase O alpha subunit (EC 1.2.1.2) AND Formate dehydrogenase O beta subunit (EC 1.2.1.2) AND Formate dehydrogenase alpha subunit (EC 1.2.1.2) AND Formate dehydrogenase O alpha subunit (EC 1.2.1.2) @ selenocysteine-containing AND formate dehydrogenase formation protein FdhE AND Formate dehydrogenase N beta subunit (EC 1.2.1.2)
4 H+ [cytosol] + 3 Na+ [cytosol] + 2 Reducedferredoxin [cytosol] + Methanophenazine [cytosol] <=> 2 H+ [extracellular] + 3 Na+ [extracellular] + 2 Oxidizedferredoxin [cytosol] + Dihydromethanophenazine [cytosol] (rxa45615; conditional)
  requires: Electron transport complex protein RnfE OR Electron transport complex protein RnfG OR Electron transport complex protein RnfC OR Electron transport complex protein RnfA OR Electron transport complex protein RnfB OR Electron transport complex protein RnfD
Fe+2 [extracellular] + iox00002 [cytosol] => Fe+3 [extracellular] + iox00001 [cytosol] (rxnMtoAB; conditional)
  requires: periplasmic decaheme cytochrome c, MtrA AND outer membrane protein, MtrB
iox00001 + Cytochrome c3+ => iox00002 + Cytochrome c2+ (rxnMtoD; conditional)
  requires: Cytochrome c, class I
Cytochrome-cbb-ox + 2 Cytochrome c2+ => Cytochrome-cbb-red + 2 Cytochrome c3+ (rxnCYTCBB3; conditional)
  requires: Type cbb3 cytochrome oxidase biogenesis protein CcoH AND Cytochrome c oxidase (cbb3-type) subunit CcoN (EC 1.9.3.1) AND Type cbb3 cytochrome oxidase biogenesis protein CcoG, involved in Cu oxidation AND Cytochrome c oxidase (cbb3-type) subunit CcoQ (EC 1.9.3.1) AND Type cbb3 cytochrome oxidase biogenesis protein CcoI AND Cytochrome c oxidase (cbb3-type) subunit CcoO (EC 1.9.3.1) AND Type cbb3 cytochrome oxidase biogenesis protein CcoS, involved in heme b insertion AND Cytochrome c oxidase (cbb3-type) subunit CcoP (EC 1.9.3.1)